Rosiglitazone (part 2 of 2)
Rattus norvegicus, Comparative Toxicogenomics Database, MeSH D000077154

- Rosiglitazone binds to and results in increased activity of PPARA protein (PMID 16751799)
- Rosiglitazone inhibits the reaction [Cisplatin results in decreased expression of PPARB mRNA] (PMID 36228751)
- Rosiglitazone promotes the reaction [PPARG protein results in increased expression of PPARB protein] (PMID 18543250)
- Rosiglitazone inhibits the reaction [Cisplatin results in decreased expression of PPARD mRNA] (PMID 36228751)
- [2-chloro-5-nitrobenzanilide binds to and results in decreased activity of PPARG protein] which results in decreased susceptibility to Rosiglitazone (PMID 19732122)
- 2-chloro-5-nitrobenzanilide inhibits the reaction [Rosiglitazone inhibits the reaction [Oxygen results in decreased expression of PPARG mRNA]] (PMID 16617452)
- 2-chloro-5-nitrobenzanilide inhibits the reaction [Rosiglitazone inhibits the reaction [Oxygen results in decreased expression of PPARG protein]] (PMID 16617452)
- 2-chloro-5-nitrobenzanilide inhibits the reaction [Rosiglitazone inhibits the reaction [Paraquat results in decreased expression of PPARG mRNA]] (PMID 30797787)
- 2-chloro-5-nitrobenzanilide inhibits the reaction [Rosiglitazone inhibits the reaction [Paraquat results in decreased expression of PPARG protein]] (PMID 30797787)
- bisphenol A diglycidyl ether inhibits the reaction [Rosiglitazone inhibits the reaction [Tobacco Smoke Pollution results in decreased expression of PPARG mRNA]] (PMID 24612634)
- bisphenol A diglycidyl ether inhibits the reaction [Rosiglitazone inhibits the reaction [Tobacco Smoke Pollution results in decreased expression of PPARG protein]] (PMID 24612634)
- Cyclosporine inhibits the reaction [Rosiglitazone results in increased expression of PPARG protein] (PMID 17461532)
- Indomethacin inhibits the reaction [Rosiglitazone binds to and affects the activity of PPARG protein] (PMID 12897060)
- PPARG mRNA affects the susceptibility to Rosiglitazone (PMID 20404217)
- PPARG mutant form inhibits the reaction [Rosiglitazone inhibits the reaction [Pyruvaldehyde results in decreased uptake of 2-(N-(7-nitrobenz-2-oxa-1,3-diazol-4-yl)amino)-2-deoxyglucose]] (PMID 23954466)
- PPARG mutant form inhibits the reaction [Rosiglitazone inhibits the reaction [Pyruvaldehyde results in increased expression of TNF protein]] (PMID 23954466)
- Rosiglitazone binds to and results in increased activity of PPARG protein (PMID 15150131, 16731579, 16751799)
- Rosiglitazone inhibits the reaction [Carbon Tetrachloride results in decreased expression of PPARG mRNA] (PMID 12055599)
- Rosiglitazone inhibits the reaction [Cisplatin results in decreased expression of PPARG mRNA] (PMID 36228751)
- Rosiglitazone inhibits the reaction [Cyclosporine results in decreased expression of PPARG mRNA] (PMID 17461532)
- Rosiglitazone inhibits the reaction [Cyclosporine results in decreased expression of PPARG protein] (PMID 17461532)
- Rosiglitazone inhibits the reaction [Oxygen results in decreased expression of PPARG mRNA] (PMID 16617452)
- Rosiglitazone inhibits the reaction [Oxygen results in decreased expression of PPARG protein] (PMID 16617452)
- Rosiglitazone inhibits the reaction [Palmitates results in increased expression of PPARG mRNA] (PMID 16620699)
- Rosiglitazone inhibits the reaction [Paraquat results in decreased expression of PPARG mRNA] (PMID 30797787)
- Rosiglitazone inhibits the reaction [Paraquat results in decreased expression of PPARG protein] (PMID 30797787)
- Rosiglitazone inhibits the reaction [PPARG protein alternative form results in decreased activity of SLC2A4 promoter] (PMID 12777391)
- Rosiglitazone inhibits the reaction [sodium arsenite results in decreased expression of PPARG protein] (PMID 30551535)
- Rosiglitazone inhibits the reaction [[Streptozocin co-treated with Dietary Fats co-treated with Dietary Carbohydrates] results in decreased expression of PPARG protein] (PMID 18338635)
- Rosiglitazone inhibits the reaction [Streptozocin results in decreased expression of PPARG] (PMID 24136780)
- Rosiglitazone inhibits the reaction [Tobacco Smoke Pollution results in decreased expression of PPARG mRNA] (PMID 24612634)
- Rosiglitazone inhibits the reaction [Tobacco Smoke Pollution results in decreased expression of PPARG protein] (PMID 24612634)
- Rosiglitazone promotes the reaction [Fructose results in increased expression of PPARG mRNA] (PMID 19196556)
- [T 0070907 binds to PPARG protein] which results in decreased susceptibility to Rosiglitazone (PMID 18455351)
- T 0070907 inhibits the reaction [Rosiglitazone results in increased expression of PPARG protein] (PMID 18455351)
- Rosiglitazone inhibits the reaction [Fructose results in increased expression of PPARGC1A protein] (PMID 19196556)
- Rosiglitazone inhibits the reaction [[Oxygen deficiency co-treated with Blood Glucose deficiency] results in decreased expression of PPARGC1A mRNA] (PMID 24898700)
- Rosiglitazone inhibits the reaction [[Oxygen deficiency co-treated with Blood Glucose deficiency] results in decreased expression of PPARGC1A protein] (PMID 24898700)
- SIRT6 affects the reaction [Rosiglitazone results in increased expression of PPARGC1A mRNA] (PMID 21373642)
- Rosiglitazone inhibits the reaction [Dietary Fats results in decreased expression of PRKAA2 mRNA] (PMID 21034554)
- 2-chloro-5-nitrobenzanilide inhibits the reaction [Rosiglitazone inhibits the reaction [Paraquat results in decreased expression of PTEN mRNA]] (PMID 30797787)
- 2-chloro-5-nitrobenzanilide inhibits the reaction [Rosiglitazone inhibits the reaction [Paraquat results in decreased expression of PTEN protein]] (PMID 30797787)
- Rosiglitazone inhibits the reaction [Paraquat results in decreased expression of PTEN mRNA] (PMID 30797787)
- Rosiglitazone inhibits the reaction [Paraquat results in decreased expression of PTEN protein] (PMID 30797787)
- 2-chloro-5-nitrobenzanilide inhibits the reaction [Rosiglitazone results in increased expression of PTGS2 protein] (PMID 12897060)
- Rosiglitazone inhibits the reaction [Oxidopamine results in increased expression of PTGS2 protein] (PMID 22842585)
- Rosiglitazone inhibits the reaction [Streptozocin results in increased expression of PTGS2 mRNA] (PMID 21791967)
- Rosiglitazone inhibits the reaction [Streptozocin results in increased expression of PTGS2 protein] (PMID 21791967)
- bisphenol A diglycidyl ether inhibits the reaction [Rosiglitazone inhibits the reaction [Tobacco Smoke Pollution results in increased expression of RELA protein]] (PMID 24612634)
- Rosiglitazone affects the reaction [Acrolein results in increased expression of RELA protein] (PMID 19464576)
- [Rosiglitazone co-treated with TNF protein] affects the localization of RELA protein (PMID 15665514)
- Rosiglitazone inhibits the reaction [Lipopolysaccharides results in increased expression of RELA protein] (PMID 21247645)
- Rosiglitazone inhibits the reaction [Tobacco Smoke Pollution results in increased expression of RELA protein] (PMID 24612634)
- Rosiglitazone inhibits the reaction [Lipopolysaccharides results in increased phosphorylation of RHOA protein] (PMID 21247645)
- Rosiglitazone inhibits the reaction [Oxygen results in decreased expression of SFTPB mRNA] (PMID 16617452)
- Rosiglitazone inhibits the reaction [Oxygen results in decreased expression of SFTPB protein] (PMID 16617452)
- SIRT6 affects the reaction [Rosiglitazone results in increased phosphorylation of STK11 protein] (PMID 21373642)
- Rosiglitazone inhibits the reaction [Sirolimus results in decreased expression of SLC12A1 protein] (PMID 19656910)
- 2-chloro-5-nitrobenzanilide inhibits the reaction [Rosiglitazone results in increased expression of SLC2A2 mRNA] (PMID 18191635)
- 2-chloro-5-nitrobenzanilide inhibits the reaction [Rosiglitazone results in increased expression of SLC2A2 protein] (PMID 18191635)
- Rosiglitazone inhibits the reaction [Streptozocin results in decreased expression of SOCS3 protein] (PMID 21599458)
- Rosiglitazone inhibits the reaction [citreoviridin results in decreased expression of SQSTM1 protein] (PMID 31419397)
- Rosiglitazone inhibits the reaction [Fructose results in increased expression of SREBF1 mRNA] (PMID 19196556)
- Rosiglitazone inhibits the reaction [Lipopolysaccharides results in increased phosphorylation of STAT1 protein] (PMID 12584205)
- Rosiglitazone inhibits the reaction [Taurocholic Acid results in increased phosphorylation of STAT1 protein] (PMID 19563079)
- Rosiglitazone inhibits the reaction [Lipopolysaccharides results in increased phosphorylation of STAT3 protein] (PMID 12584205)
- Rosiglitazone inhibits the reaction [Streptozocin results in increased phosphorylation of STAT3 protein] (PMID 21599458)
- 2-chloro-5-nitrobenzanilide inhibits the reaction [Rosiglitazone inhibits the reaction [Paraquat results in increased expression of TGFB1 mRNA]] (PMID 30797787)
- 2-chloro-5-nitrobenzanilide inhibits the reaction [Rosiglitazone inhibits the reaction [Paraquat results in increased expression of TGFB1 protein]] (PMID 30797787)
- Rosiglitazone inhibits the reaction [Carbon Tetrachloride results in increased expression of TGFB1 mRNA] (PMID 12055599)
- Rosiglitazone inhibits the reaction [Dietary Fats results in increased expression of TGFB1 mRNA] (PMID 17903364)
- Rosiglitazone inhibits the reaction [Dimethylnitrosamine results in increased expression of TGFB1 mRNA] (PMID 12055599)
- Rosiglitazone inhibits the reaction [Paraquat results in increased expression of TGFB1 mRNA] (PMID 30797787)
- Rosiglitazone inhibits the reaction [Paraquat results in increased expression of TGFB1 protein] (PMID 30797787)
- Rosiglitazone inhibits the reaction [Oxidopamine results in decreased expression of TH protein] (PMID 22842585)
- bisphenol A diglycidyl ether inhibits the reaction [Rosiglitazone inhibits the reaction [Tobacco Smoke Pollution results in increased expression of TLR2 protein]] (PMID 24612634)
- bisphenol A diglycidyl ether inhibits the reaction [Rosiglitazone promotes the reaction [Tobacco Smoke Pollution results in increased expression of TLR2 mRNA]] (PMID 24612634)
- Rosiglitazone inhibits the reaction [Tobacco Smoke Pollution results in increased expression of TLR2 protein] (PMID 24612634)
- Rosiglitazone promotes the reaction [Tobacco Smoke Pollution results in increased expression of TLR2 mRNA] (PMID 24612634)
- bisphenol A diglycidyl ether inhibits the reaction [Rosiglitazone inhibits the reaction [Tobacco Smoke Pollution results in increased expression of TLR4 mRNA]] (PMID 24612634)
- bisphenol A diglycidyl ether inhibits the reaction [Rosiglitazone inhibits the reaction [Tobacco Smoke Pollution results in increased expression of TLR4 protein]] (PMID 24612634)
- prolinedithiocarbamate promotes the reaction [Rosiglitazone inhibits the reaction [Tobacco Smoke Pollution results in increased expression of TLR4 protein]] (PMID 24612634)
- Rosiglitazone inhibits the reaction [Tobacco Smoke Pollution results in increased expression of TLR4 mRNA] (PMID 24612634)
- Rosiglitazone inhibits the reaction [Tobacco Smoke Pollution results in increased expression of TLR4 protein] (PMID 24612634)
- TLR4 protein affects the reaction [Rosiglitazone inhibits the reaction [lipopolysaccharide, Escherichia coli O111 B4 results in increased expression of TNF protein]] (PMID 19451898)
- 2-chloro-5-nitrobenzanilide inhibits the reaction [Rosiglitazone inhibits the reaction [lipopolysaccharide, E coli O55-B5 results in increased secretion of TNF protein]] (PMID 16539667)
- [bisphenol A diglycidyl ether co-treated with Dextran Sulfate co-treated with Rosiglitazone] results in increased expression of TNF protein (PMID 21893696)
- [Metformin co-treated with Rosiglitazone co-treated with Valsartan co-treated with Ezetimibe] inhibits the reaction [[Methionine deficiency co-treated with Choline deficiency] results in increased expression of TNF protein] (PMID 16865780)
- [Metformin co-treated with Rosiglitazone co-treated with Valsartan] inhibits the reaction [[Methionine deficiency co-treated with Choline deficiency] results in increased expression of TNF protein] (PMID 16865780)
- [Metformin co-treated with Rosiglitazone] promotes the reaction [[Methionine deficiency co-treated with Choline deficiency] results in increased expression of TNF protein] (PMID 16865780)
- Rosiglitazone inhibits the reaction [Acrolein results in increased secretion of TNF protein] (PMID 19464576)
- Rosiglitazone inhibits the reaction [Cisplatin results in increased expression of TNF protein] (PMID 19356226)
- Rosiglitazone inhibits the reaction [Dextran Sulfate results in increased expression of TNF protein] (PMID 21893696)
- Rosiglitazone inhibits the reaction [Dietary Fats results in increased expression of TNF protein] (PMID 20965162)
- Rosiglitazone inhibits the reaction [lipopolysaccharide, E coli O55-B5 results in increased secretion of TNF protein] (PMID 16539667)
- Rosiglitazone inhibits the reaction [lipopolysaccharide, Escherichia coli O111 B4 results in increased expression of TNF protein] (PMID 19451898)
- Rosiglitazone inhibits the reaction [Lithium Chloride results in increased expression of TNF protein] (PMID 18455351)
- Rosiglitazone inhibits the reaction [Oxidopamine results in increased expression of TNF protein] (PMID 22842585)
- Rosiglitazone inhibits the reaction [Pilocarpine results in increased expression of TNF protein] (PMID 18455351)
- Rosiglitazone inhibits the reaction [Pyruvaldehyde results in increased expression of TNF protein] (PMID 23954466)
- Rosiglitazone inhibits the reaction [Taurocholic Acid results in increased expression of TNF mRNA] (PMID 19237016, 19563079)
- Rosiglitazone inhibits the reaction [citreoviridin results in increased secretion of TNNT2 protein] (PMID 31419397)
- Rosiglitazone inhibits the reaction [Sirolimus results in increased expression of TRPM6 protein] (PMID 19656910)
- 2-(4-nitrophenyl)-4-(4-fluorophenyl)-5-(4-pyridinyl)-1H-imidazole inhibits the reaction [Rosiglitazone results in increased expression of UCP1 mRNA] (PMID 12414803)
- Glutathione inhibits the reaction [Rosiglitazone results in increased expression of UCP1 mRNA] (PMID 12414803)
- pirinixic acid inhibits the reaction [Rosiglitazone results in increased expression of UCP1 mRNA] (PMID 10529360)
- Rosiglitazone inhibits the reaction [Palmitates results in increased expression of UCP2 mRNA] (PMID 16620699)
- UCP2 mRNA affects the susceptibility to Rosiglitazone (PMID 20404217)
- Rosiglitazone inhibits the reaction [Glucose results in decreased expression of VEGFA mRNA] (PMID 19609456)

Effects on cell and tissue processes:
- Metformin inhibits the reaction [Rosiglitazone results in increased adipose tissue development], in Bone Marrow Cells, Cells, Cultured (PMID 19594306)
- Rosiglitazone results in increased adipose tissue development, in Bone Marrow Cells, Cells, Cultured (PMID 19594306)
- Rosiglitazone inhibits the reaction [Oxygen deficiency affects apoptotic DNA fragmentation], in Myocytes, Cardiac (PMID 19732122)
- Rosiglitazone results in decreased apoptotic DNA fragmentation, in Myocytes, Cardiac (PMID 19566839)
- Rosiglitazone results in increased apoptotic DNA fragmentation, in Muscle, Smooth, Vascular, Cells, Cultured (PMID 11218074)
- Wortmannin inhibits the reaction [Rosiglitazone results in decreased apoptotic DNA fragmentation], in Myocytes, Cardiac (PMID 19566839)
- 1-(hexylthio)-2-(hexanoylamino)-1,2-dideoxy-sn-glycero-3-phosphocholine inhibits the reaction [Rosiglitazone results in increased apoptotic process], in Aorta, Muscle, Smooth, Vascular, Cells, Cultured (PMID 12897060)
- arachidonyltrifluoromethane inhibits the reaction [Rosiglitazone results in increased apoptotic process], in Aorta, Muscle, Smooth, Vascular, Cells, Cultured (PMID 12897060)
- IL1B protein inhibits the reaction [Rosiglitazone results in increased apoptotic process], in Aorta, Muscle, Smooth, Vascular, Cells, Cultured (PMID 12897060)
- Indomethacin inhibits the reaction [Rosiglitazone results in increased apoptotic process], in Aorta, Muscle, Smooth, Vascular, Cells, Cultured (PMID 12897060)
- Rosiglitazone inhibits the reaction [bisphenol A results in increased apoptotic process], in Insulin-Secreting Cells, Cell Line, Tumor (PMID 35563431)
- Rosiglitazone inhibits the reaction [Oxygen deficiency affects apoptotic process], in Myocytes, Cardiac (PMID 19732122)
- Rosiglitazone inhibits the reaction [Streptozocin results in increased apoptotic process], in Insulin-Secreting Cells (PMID 19626998)
- Rosiglitazone inhibits the reaction [Streptozocin results in increased apoptotic process], in Retinal Neurons (PMID 21599458)
- Rosiglitazone results in decreased apoptotic process, in Myocytes, Cardiac, Cells, Cultured (PMID 19403396)
- Rosiglitazone results in increased apoptotic process, in Aorta, Muscle, Smooth, Vascular, Cells, Cultured (PMID 12897060)
- Rosiglitazone results in increased apoptotic process, in Muscle, Smooth, Vascular, Cells, Cultured (PMID 11218074)
- Rosiglitazone results in increased cardiac muscle contraction, in Heart (PMID 19566839)
- Wortmannin inhibits the reaction [Rosiglitazone results in increased cardiac muscle contraction], in Heart (PMID 19566839)
- 2-chloro-5-nitrobenzanilide inhibits the reaction [Rosiglitazone inhibits the reaction [[Oxygen deficiency co-treated with Glucose deficiency] results in increased cell death]], in Hippocampus (PMID 18471812)
- Rosiglitazone inhibits the reaction [[Oxygen deficiency co-treated with Glucose deficiency] results in increased cell death], in Hippocampus (PMID 18471812)
- Rosiglitazone results in decreased cell death, in CA1 Region, Hippocampal, Neurons (PMID 17052689)
- Rosiglitazone results in increased cell growth involved in cardiac muscle cell development, in Myocytes, Cardiac, Cells, Cultured (PMID 28822817)
- 2-chloro-5-nitrobenzanilide inhibits the reaction [Rosiglitazone inhibits the reaction [AGT protein results in increased cell population proliferation]], in Muscle, Smooth, Vascular, Cells, Cultured (PMID 25874449)
- bisphenol A diglycidyl ether inhibits the reaction [Rosiglitazone inhibits the reaction [AGT protein results in increased cell population proliferation]], in Muscle, Smooth, Vascular, Cells, Cultured (PMID 25874449)
- PPARG protein affects the reaction [Rosiglitazone inhibits the reaction [AGT protein results in increased cell population proliferation]], in Muscle, Smooth, Vascular, Cells, Cultured (PMID 25874449)
- Rosiglitazone inhibits the reaction [AGT protein results in increased cell population proliferation], in Muscle, Smooth, Vascular, Cells, Cultured (PMID 25874449)
- Rosiglitazone inhibits the reaction [[PDGFB protein co-treated with INS1 protein] results in increased cell population proliferation], in Aorta, Myocytes, Smooth Muscle, Cells, Cultured (PMID 12677008)
- Rosiglitazone results in increased chromatin remodeling, in Myocytes, Cardiac, Cells, Cultured (PMID 28822817)
- [Rosiglitazone co-treated with Dietary Fats] affects creatinine metabolic process, in Serum (PMID 29441829)
- [[Rosiglitazone co-treated with Dietary Fats] affects creatinine metabolic process] which results in increased abundance of Creatinine, in Serum (PMID 29441829)
- Rosiglitazone inhibits the reaction [[[Streptozocin co-treated with Dietary Fats] affects creatinine metabolic process] which results in increased abundance of Creatine], in Serum (PMID 29441829)
- bisphenol A diglycidyl ether inhibits the reaction [Rosiglitazone inhibits the reaction [Tobacco Smoke Pollution results in increased cytokine production involved in inflammatory response]], in Lung (PMID 24612634)
- Rosiglitazone inhibits the reaction [Tobacco Smoke Pollution results in increased cytokine production involved in inflammatory response], in Lung (PMID 24612634)
- Rosiglitazone inhibits the reaction [[PDGFB protein co-treated with INS1 protein] results in increased DNA biosynthetic process], in Aorta, Myocytes, Smooth Muscle, Cells, Cultured (PMID 12677008)
- Rosiglitazone affects the reaction [[Streptozocin co-treated with Dietary Carbohydrates co-treated with Dietary Fats] affects glutathione biosynthetic process], in Serum (PMID 20828602)
- Rosiglitazone affects the reaction [[Streptozocin co-treated with Dietary Carbohydrates co-treated with Dietary Fats] affects glutathione biosynthetic process], in Liver (PMID 20828602)
- Rosiglitazone affects the reaction [[Streptozocin co-treated with Dietary Carbohydrates co-treated with Dietary Fats] affects glutathione peroxidase activity], in Serum (PMID 20828602)
- Rosiglitazone affects the reaction [[Streptozocin co-treated with Dietary Carbohydrates co-treated with Dietary Fats] affects glutathione peroxidase activity], in Liver (PMID 20828602)
- Rosiglitazone inhibits the reaction [Tobacco Smoke Pollution results in increased leukotriene B4 biosynthetic process] (PMID 24188201)
- bisphenol A diglycidyl ether inhibits the reaction [Rosiglitazone inhibits the reaction [Tobacco Smoke Pollution results in increased leukotriene production involved in inflammatory response]], in Lung (PMID 24612634)
- Rosiglitazone inhibits the reaction [Tobacco Smoke Pollution results in increased leukotriene production involved in inflammatory response], in Lung (PMID 24612634)
- Rosiglitazone results in increased lipid biosynthetic process, in Adipocytes, Brown, Cells, Cultured (PMID 19211718)
- Rosiglitazone inhibits the reaction [[[Streptozocin co-treated with Dietary Fats] affects lipid catabolic process] which results in increased abundance of Malondialdehyde], in Kidney (PMID 29441829)
- 2-chloro-5-nitrobenzanilide inhibits the reaction [Rosiglitazone results in increased lipid droplet formation], in Bone Marrow, Mesenchymal Stem Cells (PMID 31393584)
- Rosiglitazone results in increased lipid droplet formation, in Bone Marrow, Mesenchymal Stem Cells (PMID 31393584)
- Rosiglitazone results in decreased MAPK cascade, in Hippocampus (PMID 16386242)
- Rosiglitazone results in increased MAPK cascade, in Muscle, Smooth, Vascular, Cells, Cultured (PMID 11218074)
- Rosiglitazone results in decreased membrane lipid catabolic process, in CA1 Region, Hippocampal (PMID 17052689)
- Rosiglitazone results in decreased monoatomic ion transport, in Pulmonary Artery, Muscle, Smooth, Vascular (PMID 10096775)
- Rosiglitazone inhibits the reaction [[Oxygen deficiency co-treated with Blood Glucose deficiency] results in increased negative regulation of ATP biosynthetic process], in Liver (PMID 24898700)
- 2-chloro-5-nitrobenzanilide inhibits the reaction [Rosiglitazone inhibits the reaction [Paraquat results in increased negative regulation of respiratory gaseous exchange]], in Lung (PMID 30797787)
- Rosiglitazone inhibits the reaction [Paraquat results in increased negative regulation of respiratory gaseous exchange], in Lung (PMID 30797787)
- [2-chloro-5-nitrobenzanilide results in increased negative regulation of response to drug] which results in decreased susceptibility to Rosiglitazone, in Lung (PMID 30797787)
- bisphenol A diglycidyl ether inhibits the reaction [Rosiglitazone inhibits the reaction [Tobacco Smoke Pollution results in decreased phagocytosis]], in Lung, Macrophages (PMID 24612634)
- Rosiglitazone inhibits the reaction [Tobacco Smoke Pollution results in decreased phagocytosis], in Lung, Macrophages (PMID 24612634)
- 2-chloro-5-nitrobenzanilide inhibits the reaction [Rosiglitazone affects positive regulation of adiponectin secretion], in Intra-Abdominal Fat (PMID 24412557)
- Ethanol inhibits the reaction [Rosiglitazone affects positive regulation of adiponectin secretion], in Intra-Abdominal Fat (PMID 24412557)
- Rosiglitazone affects positive regulation of adiponectin secretion, in Intra-Abdominal Fat (PMID 24412557)
- Rosiglitazone inhibits the reaction [citreoviridin results in increased positive regulation of apoptotic DNA fragmentation], in Myocytes, Cardiac, Cell Line (PMID 31419397)
- Rosiglitazone inhibits the reaction [[Oxygen deficiency co-treated with Blood Glucose deficiency] results in increased positive regulation of apoptotic process], in Liver (PMID 24898700)
- Rosiglitazone inhibits the reaction [citreoviridin results in increased positive regulation of autophagosome assembly], in Myocytes, Cardiac, Cell Line (PMID 31419397)
- Rosiglitazone inhibits the reaction [perfluorooctane sulfonic acid results in increased positive regulation of cell migration], in Kidney Tubules, Epithelial Cells, Cell Line (PMID 28973641)
- 2-chloro-5-nitrobenzanilide inhibits the reaction [Rosiglitazone inhibits the reaction [Paraquat results in increased positive regulation of collagen biosynthetic process]], in Lung (PMID 30797787)
- 2-chloro-5-nitrobenzanilide inhibits the reaction [Rosiglitazone inhibits the reaction [[Paraquat results in increased positive regulation of collagen biosynthetic process] which results in increased abundance of Hydroxyproline]], in Lung (PMID 30797787)
- Rosiglitazone inhibits the reaction [Paraquat results in increased positive regulation of collagen biosynthetic process], in Lung (PMID 30797787)
- Rosiglitazone inhibits the reaction [[Paraquat results in increased positive regulation of collagen biosynthetic process] which results in increased abundance of Hydroxyproline], in Lung (PMID 30797787)
- Rosiglitazone inhibits the reaction [perfluorooctane sulfonic acid results in increased positive regulation of epithelial to mesenchymal transition], in Kidney Tubules, Epithelial Cells, Cell Line (PMID 28973641)
- 2-chloro-5-nitrobenzanilide inhibits the reaction [Rosiglitazone results in increased positive regulation of fat cell differentiation], in Bone Marrow, Mesenchymal Stem Cells (PMID 31393584)
- Rosiglitazone results in increased positive regulation of fat cell differentiation, in Bone Marrow, Mesenchymal Stem Cells (PMID 31393584)
- Rosiglitazone inhibits the reaction [nitrofen results in increased positive regulation of monocyte extravasation], in Lung, Monocytes (PMID 30418988)
- Rosiglitazone results in increased positive regulation of p38MAPK cascade, in Myocytes, Cardiac, Cells, Cultured (PMID 28822817)
- Rosiglitazone inhibits the reaction [nitrofen results in increased positive regulation of pulmonary blood vessel remodeling], in Lung, Blood Vessels (PMID 30418988)
- Rosiglitazone inhibits the reaction [[Oxygen deficiency co-treated with Blood Glucose deficiency] results in increased positive regulation of reactive oxygen species biosynthetic process], in Liver (PMID 24898700)
- Rosiglitazone affects pyramidal neuron differentiation, in Hippocampus, Pyramidal Cells (PMID 29025280)
- Rosiglitazone inhibits the reaction [AGT protein modified form results in increased regulation of blood pressure], in Cardiovascular System (PMID 16344371)
- Rosiglitazone inhibits the reaction [Sodium Chloride results in increased regulation of blood pressure], in Cardiovascular System (PMID 19883672)
- Rosiglitazone results in decreased regulation of blood pressure, in Cardiovascular System (PMID 16405447, 17130509, 19883672)
- Rosiglitazone inhibits the reaction [Homocysteine results in increased regulation of cell size], in Myocytes, Cardiac (PMID 20351560)
- Rosiglitazone results in decreased regulation of monoatomic ion transmembrane transporter activity, in Aorta, Muscle, Smooth, Vascular (PMID 10096775)
- Rosiglitazone results in decreased regulation of monoatomic ion transmembrane transporter activity, in Pulmonary Artery, Muscle, Smooth, Vascular (PMID 10096775)
- Rosiglitazone inhibits the reaction [Homocysteine results in increased regulation of organ growth], in Heart Ventricles (PMID 20351560)
- Rosiglitazone results in increased regulation of organ growth, in Adipose Tissue, Brown (PMID 19211718)
- Nitric Oxide affects the reaction [Rosiglitazone inhibits the reaction [sodium arsenite results in increased response to oxidative stress]], in Endothelial Cells (PMID 20422371)
- Rosiglitazone inhibits the reaction [Homocysteine results in increased response to oxidative stress], in Heart (PMID 20351560)
- Rosiglitazone inhibits the reaction [sodium arsenite results in increased response to oxidative stress], in Endothelial Cells (PMID 20422371)
- Rosiglitazone results in decreased response to oxidative stress, in Hippocampus (PMID 16386242)
- Rosiglitazone results in decreased response to oxidative stress, in Myocytes, Cardiac, Cells, Cultured (PMID 19403396)
- Rosiglitazone affects the reaction [[Streptozocin co-treated with Dietary Carbohydrates co-treated with Dietary Fats] affects superoxide dismutase activity], in Liver (PMID 20828602)
- Rosiglitazone affects the reaction [[Streptozocin co-treated with Dietary Carbohydrates co-treated with Dietary Fats] affects superoxide dismutase activity], in Serum (PMID 20828602)
- Rosiglitazone inhibits the reaction [Dietary Fats results in decreased superoxide dismutase activity], in Kidney (PMID 29441829)
- Rosiglitazone promotes the reaction [Streptozocin inhibits the reaction [Dietary Fats results in decreased superoxide dismutase activity]], in Kidney (PMID 29441829)
- Rosiglitazone inhibits the reaction [LEPR protein affects triglyceride biosynthetic process], in Blood (PMID 19452630)
- Rosiglitazone inhibits the reaction [[Dietary Fats affects urea metabolic process] which results in increased abundance of Urea], in Serum (PMID 29441829)
- Rosiglitazone inhibits the reaction [[[Streptozocin co-treated with Dietary Fats] affects urea metabolic process] which results in increased abundance of Urea], in Serum (PMID 29441829)
- Rosiglitazone inhibits the reaction [sodium arsenite inhibits the reaction [Acetylcholine results in increased vasodilation]], in Blood Vessels (PMID 20422371)
